Reaction: geranylgeranyl-diphosphate diphosphate-lyase [cyclizing, (3E,7E)-dolabella-3,7-dien-18-ol-forming]
KEGG reaction R11832

[Equation]
Geranylgeranyl diphosphate + H2O <=> (3E,7E)-Dolabella-3,7-dien-18-ol + Diphosphate

[Compounds]
H2O (C00001, H2O)
Diphosphate (C00013, H4P2O7)
Geranylgeranyl diphosphate (C00353, C20H36O7P2)
(3E,7E)-Dolabella-3,7-dien-18-ol (C21687, C20H34O)

[Enzymes]
dolabella-3,7-dien-18-ol synthase (EC 4.2.3.167)
